tauroallocholate(out) + 2 Na(+)(out) = tauroallocholate(in) + 2 Na(+)(in)
Rhea reaction RHEA:51840

Left side:
- tauroallocholate [tauroallocholate(1−)] (outside): CHEBI:191406; formula C26H44NO7S, charge -1; SMILES C[C@H](CCC(=O)NCCS(=O)(=O)[O-])[C@H]1CC[C@H]2[C@@H]3[C@H](O)C[C@H]4C[C@H](O)CC[C@]4(C)[C@H]3C[C@H](O)[C@]12C
- 2 x Na(+) [sodium(1+)] (outside): CHEBI:29101; formula Na, charge 1; SMILES [Na+]
Right side:
- tauroallocholate [tauroallocholate(1−)] (inside): CHEBI:191406; formula C26H44NO7S, charge -1; SMILES C[C@H](CCC(=O)NCCS(=O)(=O)[O-])[C@H]1CC[C@H]2[C@@H]3[C@H](O)C[C@H]4C[C@H](O)CC[C@]4(C)[C@H]3C[C@H](O)[C@]12C
- 2 x Na(+) [sodium(1+)] (inside): CHEBI:29101; formula Na, charge 1; SMILES [Na+]
Reaction SMILES (left to right): [H][C@]12C[C@H](O)CC[C@]1(C)[C@@]1([H])C[C@H](O)[C@@]3(C)[C@@]([H])(CC[C@]3([H])[C@H](C)CCC(=O)NCCS(=O)(=O)[O-])[C@]1([H])[C@H](O)C2.[Na+].[Na+]>>[H][C@]12C[C@H](O)CC[C@]1(C)[C@@]1([H])C[C@H](O)[C@@]3(C)[C@@]([H])(CC[C@]3([H])[C@H](C)CCC(=O)NCCS(=O)(=O)[O-])[C@]1([H])[C@H](O)C2.[Na+].[Na+]
Status: approved, transport across a membrane, chemically balanced.

Enzymes curated in Swiss-Prot (8 proteins, 5 organisms):
- Oryctolagus cuniculus (Rabbit): SLC10A2, Ileal sodium/bile acid cotransporter (Q28727; experimental; PMID:10484607)
- Cricetulus griseus (Chinese hamster) (Cricetulus barabensis griseus): SLC10A2, Ileal sodium/bile acid cotransporter (Q60414; by similarity)
- Homo sapiens (Human): SLC10A2, Ileal sodium/bile acid cotransporter (Q12908; by similarity); SLC10A1, Hepatic sodium/bile acid cotransporter (Q14973; by similarity)
- Mus musculus (Mouse): Slc10a1, Hepatic sodium/bile acid cotransporter (O08705; by similarity); Slc10a2, Ileal sodium/bile acid cotransporter (P70172; by similarity)
- Rattus norvegicus (Rat): Slc10a1, Hepatic sodium/bile acid cotransporter (P26435; by similarity); Slc10a2, Ileal sodium/bile acid cotransporter (Q62633; by similarity)

Literature: PMID:10484607
